Pathway: polypeptide chain elongation
Organism: Bacillus cereus (strain ZK / E33L)

Class: Protein biosynthesis

Member: Elongation factor P, gene efp (BCE33L3950), UniProt Q634Y7
  Location: Cytoplasm
  Function: Involved in peptide bond synthesis. Stimulates efficient translation and peptide-bond synthesis on native or reconstituted 70S ribosomes in vitro. Probably functions indirectly by altering the affinity of the ribosome for aminoacyl-tRNA, thus increasing their reactivity as acceptors for peptidyl transferase.
  Evidence for the pathway: by sequence model
